Compound: 4'-Dephosphorylated 1-PEtN-KDO-lipid A
KEGG compound C21997

Properties
Formula: C122H230N3O29P
Exact mass: 2232.6353
Mol weight: 2234.10

Reactions
1-PEtN-KDO-lipid A + H2O <=> 4'-Dephosphorylated 1-PEtN-KDO-lipid A + Orthophosphate (R12203, EC 3.1.3.-)
4'-Dephosphorylated 1-PEtN-KDO-lipid A + H2O <=> H. pylori KDO-lipid A + (R)-3-(Tetradecanoyloxy)hexadecanoic acid (R12204, EC 3.1.1.-)

Pathways
Lipopolysaccharide biosynthesis (map00540)
Metabolic pathways (map01100)

Modules
KDO2-lipid A modification pathway (M00867)

Classification
Lipids > SL  Saccharolipids > SL02 Acylaminosugar glycans

Cross-references
PubChem: 384585058
